Regulon: NagQ regulon
Organism: Burkholderia pseudomallei K96243
Source: RegPrecise 3
Regulator type: Transcription factor
Regulation mode: repressor
Size: 5 genes in 1 operons
Method: comparative genomics reconstruction; positions are relative to the first gene's start codon
Biological process: N-acetylglucosamine utilization
Effector: N-acetylglucosamine
Regulator family: GntR/Others
Regulator locus tag: BPSL0495
Regulog: NagQ - Burkholderia

Regulated operons:
- nagQ-nagA-nagB2-ptsI-nagE. Site: TGGTATTATTTTGGTTAT at -52 (score 5.6). Genes: nagQ (BPSL0495): Ttranscriptional regulator of N-Acetylglucosamine utilization, GntR family; nagA (BPSL0496): N-acetylglucosamine-6-phosphate deacetylase (EC 3.5.1.25); nagB2 (BPSL0497): Glucosamine-6-phosphate deaminase [isomerizing], alternative (EC 3.5.99.6); ptsI (BPSL0498): PTS system, glucose-specific IIA component (EC 2.7.1.69) / Phosphocarrier protein of PTS system / Phosphoenolpyruvate-protein phosphotransferase of PTS system (EC 2.7.3.9); nagE (BPSL0499): PTS system, N-acetylglucosamine-specific IIA component (EC 2.7.1.69) / PTS system, N-acetylglucosamine-specific IIB component (EC 2.7.1.69) / PTS system, N-acetylglucosamine-specific IIC component (EC 2.7.1.69).
